# The Single-Chain-Heteropolymer-derived pH-gated K+ Channel (SCHK) Family (TC 1.D.192)

Transporter Classification Database family. Class 1: Channels/Pores; subclass 1.D: Non-Ribosomally Synthesized Channels.

The Single-Chain-Heteropolymer-derived pH-gated K+ Channel (SCHK) Family A series of single-chain random heteropolymers (RHPs)-derived artificial ion channels were fabricated by a facile "one-pot" polymerization method, which simultaneously revealed high K+-selectivity and pH-gated behaviors (Yan et al. 2022). The benzo-18-crown-6 moieties appended on lateral chains of RHPs can form ion-permeable nanopores and transport K+ over Na+ through the lipid bilayers. The ion permeation selectivity was enhanced by incorporating a cholesterol group to serve as a membrane anchor. Similar to natural gated protein channels, on-off switchable characteristics were realized by integrating an additional acid-sensitive alkylamine group into the RHP-derived channel. The unique design strategies have endowed the RHP-derived ion channels with facile synthetic procedures, desirable membrane compatibility, high K+ selectivity, and tunable pH-gated properties (Yan et al. 2022).